diacetylmonoxime
Cavia porcellus, Comparative Toxicogenomics Database, MeSH C004717

Interactions in context:
- diacetylmonoxime inhibits the reaction [Dichlorvos results in decreased activity of BCHE protein] (PMID 1276991)
- diacetylmonoxime inhibits the reaction [Isoflurophate results in decreased activity of BCHE protein] (PMID 1276991)
